AR: pathway-derived functional interactions
Reactome functional interaction network. Organism: Homo sapiens.

AR acts on [activation, same complex, shared input] CCND1, CCND3, CDK11B, RACK1, SRC.
AR acts on [activation, same complex] CASP8.
AR acts on [activation] GNAI1, GNAI2, GNAI3, GNAO1, GNAZ, GNB1, GNG2, HRAS.
AR acts on [expression control, same complex, same reaction, shared input] FOXA1.
AR acts on [expression control, same reaction] NCOA6.
AR acts on [expression control] AVP, CCNG1, ECM1, F9, FGF13, FGF2, FGF8, FGFBP1, GTF2F1, IFNAR1, IGFBP5, IL6ST, KLK2, KLK3, KLKB1, LCP1, MUC1, MYC, NOL3, NUDT6, PGC, PIGR, PLAU, PNRC1, RNF4.
AR acts on and is acted on by [expression control] RARA.
AR acts on and is inhibited (-) by [activation, expression control, inhibition] KAT7.
AR acts on and is inhibited (-) by [activation, inhibition, same reaction] ZNF318.
AR acts on and is inhibited (-) by [activation, inhibition] APPL1, CDKN2A, CEBPA, CMTM2, CTDSP1, CTDSP2, FOXO1, HDAC1, HDAC7, HNRNPA1, HOXB13, LATS2, MDM2, NR2C1, NR2C2, PA2G4, PATZ1, PIAS4, PTK2B, REL, RXRA, RXRB, RXRG, SRY, TCF4, TGIF1, UBA3.
AR inhibits (-) [inhibition, same complex, shared input] CARM1, CDK6, NCOA2.
AR inhibits (-) [inhibition] MAF.
AR is acted on by [activation, same complex, shared input] PKN1.
AR is acted on by [activation] ACTR10, ACTR1A, CAPZA1, CAPZA2, CAPZA3, CAPZB, CREBBP, DCTN1, DCTN2, DCTN3, DCTN4, DCTN5, DCTN6, DNAJA1, DYNC1H1, DYNC1I1, DYNC1I2, DYNC1LI1, DYNC1LI2, DYNLL1, DYNLL2, EP300, GSK3B, KAT2B, MAPK14, MAPK8, SIRT1, ZMIZ1.
AR is acted on by [catalysis, same reaction] PIAS1.
AR is acted on by [catalysis] PIAS2.
AR is acted on by [expression control, same complex, shared input] SMAD3, SMAD4.
AR is acted on by [expression control, same reaction] BRCA1, EGR1.
AR is acted on by [expression control] NFKB1, RELA, SP1.
AR is functionally linked, without direction, to [same complex, same reaction, shared input] CTNNB1, FKBP4, KDM1A, KDM4C, MED1, PELP1, RUNX2.
AR is functionally linked, without direction, to [same complex, same reaction] NCOA1.
AR is functionally linked, without direction, to [same complex, shared input] H3-3A, H3C1, H3C15, H4C1, HEY1, HSP90AA1, HSP90AB1, KAT5, NCOA4, NCOR1, NCOR2, NR0B1, NR3C1, PIK3CA, PIK3R1, PRDX1, PTGES3, SNURF, UBE2I.
AR is functionally linked, without direction, to [same complex] USP12, USP26, WDR20, WDR48.
AR is functionally linked, without direction, to [same reaction] EHMT2, FHL2, GSN, HIP1, JUN, KDM3A, MAK, NRIP1, PAWR, PIAS3, POU2F1, PRKDC, RANBP9, RPS6KA3, SMARCA2, SMARCC1, SMARCE1, SPDEF, SRF, SVIL, TGFB1I1, TMF1, TRIM24, UBE3A, VAV3, XRCC5, XRCC6, ZMIZ2.
AR is functionally linked, without direction, to [shared input] NR3C2, PGR, SUMO1, TCF7L2.
AR is inhibited by (-) [inhibition] APPBP2.